Reaction: O2 + 2 6-Hydroxynicotinate <-> 2 CO2 + 2 2,5-Dihydroxypyridine (SABIO-RK)